Calvin cycle in Cereibacter sphaeroides (strain ATCC 17023 / DSM 158 / JCM 6121 / CCUG 31486 / LMG 2827 / NBRC 12203 / NCIMB 8253 / ATH 2.4.1.) (Rhodobacter sphaeroides)

Class: Carbohydrate biosynthesis

Member: Fructose-1,6-bisphosphatase class 1 1, gene fbp1 (RHOS4_28970), UniProt Q3IYB9, EC 3.1.3.11
  beta-D-fructose 1,6-bisphosphate + H2O = beta-D-fructose 6-phosphate + phosphate [RHEA:11064]
  Cofactors: Mg(2+)
  Location: Cytoplasm
  Evidence for the pathway: by sequence model
Member: Fructose-1,6-bisphosphatase class 1 2, gene fbp2 (RHOS4_33060), UniProt Q3IX60, EC 3.1.3.11
  beta-D-fructose 1,6-bisphosphate + H2O = beta-D-fructose 6-phosphate + phosphate [RHEA:11064]
  Cofactors: Mg(2+)
  Location: Cytoplasm
  Evidence for the pathway: by sequence model
